hsa-miR-4708-3p
Homo sapiens, miRTarBase

Content: experimentally tested microRNA to target interactions; genes are those of the organism named

Weak evidence from HITS-CLIP, PMID 19536157 (3):
- CDH5 (cadherin 5)
- MOGAT1 (monoacylglycerol O-acyltransferase 1)
- ZBTB8A (zinc finger and BTB domain containing 8A)

Weak evidence from HITS-CLIP, PMID 23313552 (1):
- GARRE1 (granule associated Rac and RHOG effector 1)

Weak evidence from HITS-CLIP, PMID 23824327 (9):
RPL37A, SRPX2, SCML2, FAM186A, SERPINA4, APLF, SPOPL, HDDC3, ZNF724

Weak evidence from PAR-CLIP, PMID 20371350 (2):
- SRSF2 (serine and arginine rich splicing factor 2)
- ARID1A (AT-rich interaction domain 1A)

Weak evidence from PAR-CLIP, PMID 21572407 (5):
HOXB3, RBM38, QTRT2, SATB2, TXLNG

Weak evidence from PAR-CLIP, PMID 22012620 (4):
- CAPN1 (calpain 1)
- HADHB (hydroxyacyl-CoA dehydrogenase trifunctional multienzyme complex subunit beta)
- NSD1 (nuclear receptor binding SET domain protein 1)
- ARHGEF17 (Rho guanine nucleotide exchange factor 17)

Weak evidence from PAR-CLIP, PMID 23446348 (5):
INTS2 PLK1 PUM1 TXNIP ZNF180

Weak evidence from PAR-CLIP, PMID 23592263 (18):
MATR3, RNLS, SKI, CLASP1, ZBTB7B, RNASEH2B, PRSS45P, THEM6, TACC2, LDLR, RIMOC1, PDZD11, AKR7A2, SNAP23, LTBP2, DNM2, PIGP, NPTXR

Weak evidence from PAR-CLIP, PMID 23708386 (1):
ATG7

Weak evidence from PAR-CLIP, PMID 24398324 (3):
MAPRE3, RNF44, SCN2B

Weak evidence from PAR-CLIP, PMID 26701625 (8):
- CAMTA2 (calmodulin binding transcription activator 2)
- HOXC11 (homeobox C11)
- LIF (LIF interleukin 6 family cytokine)
- NFE2L1 (NFE2 like bZIP transcription factor 1)
- RBPJ (recombination signal binding protein for immunoglobulin kappa J region)
- REEP4 (receptor accessory protein 4)
- TBC1D20 (TBC1 domain family member 20)
- TRAF7 (TNF receptor associated factor 7)

Weak evidence from PAR-CLIP, PMID 27292025 (5):
PCGF3, DNMT3A, ATP6V1E1, PSD, GIGYF1
